putative syringomycin transport system ATP-binding/permease protein
KEGG ortholog K06161
Symbol: syrD

[Pathways]
* ABC transporters (map02010)

[Functional classification]
* KEGG Orthology (KO) > Brite Hierarchies > Protein families: signaling and cellular processes > Transporters
* Transporters > ABC transporters, eukaryotic type > Other subfamilies > Other ABC transporters

[Cross-references]
* COG: COG4615
* TC: 3.A.1.113.1

[References]
* Quigley NB et al. SyrD is required for syringomycin production by Pseudomonas syringae pathovar syringae and is related to a family of ATP-binding secretion proteins. Mol Microbiol 9:787-801 (1993) PMID:8231810
